A glycan

Properties
  Mass: 1276.2
  Composition: (Gal)1 (GlcNAc)3 (Man)3

This glycan is (Gal)1 (GlcNAc)3 (Man)3.
KEGG glycan G00735

Cross-references
  CCSD
  :
  6095
  6096
  6097
  6098
  6099
  6100
  6102
  6103
  6105
  9161
  18513
  25682
  28840
  30881
  GlyTouCan:
  G10106TL
  JCGGDB:
  JCGG-STR008260

References
  Takahashi N et al. Comparative structural study of the N-linked oligosaccharides of human normal and pathological immunoglobulin G. Biochemistry 26:1137-44 (1987) PMID:3567160
